Source: MetaCyc pathway diagram

Processes:
1. H+ + H2O + cytidine => uridine + ammonium
   catalysed by: cytidine deaminase; YLR245C; AT2G19570 (needs or is activated by Zn2+) (inhibited by o-phenanthroline, uridine, ammonium); Cdd; Cdd (needs or is activated by Zn2+) (inhibited by 5-fluoropyrimidin-2-one-ribonucleoside, pyrimidin-2-one-ribonucleoside)
2. ATP + uridine => ADP + H+ + UMP
   catalysed by: UCK 1; UCK 2; AT5G40870 [plastid stroma]; Udk; YNR012W
3. ATP + cytidine => CMP + H+ + ADP
   catalysed by: cytidine kinase; UCK 1; YNR012W; Udk; UCK 2

This is the pathway pyrimidine ribonucleosides salvage I

Identifier: PWY-7193
